An enzyme

[Reaction]
* Endonucleolytic cleavage of poly(U) to fragments terminated by 3'-hydroxy and 5'-phosphate groups

The enzyme described above: ribonuclease [poly-(U)-specific]
EC 3.1.26.9
Class: Hydrolases > Acting on ester bonds > Endoribonucleases producing 5'-phosphomonoesters
Also called: ribonuclease (uracil-specific); uracil-specific endoribonuclease; uracil-specific RNase

[Comment]
* Forms oligonucleotides with chain lengths of 6 to 12.

[History]
* EC 3.1.26.9 created 1986

[References]
* Bachmann M et al. Association of a polyuridylate-specific endoribonuclease with small nuclear ribonucleo-proteins which had been isolated by affinity chromatography using antibodies from a patient with systemic lupus erythematosus. Eur J Biochem 136:447-51 (1983) PMID:6227485
